cycling of ran in nucleocytoplasmic transport

Organism: Homo sapiens
Source: BioCarta (as imported by the Pathway Interaction Database) ranpathway

Steps (the source gives no order; links and order are inferred where one step's product is used by another), forming a cycle whose starting point here is arbitrary:

Reaction 1: Complex assembly
Ran/GDP/Cargo/Importin → Cargo + Ran/GTP + Importin
Location: nucleus
Catalyst: RCC1
Where:
  Ran/GDP/Cargo/Importin = complex of guanosine diphosphate, Cargo, Ran, Importin
  Ran/GTP = complex of Ran, gtp
Next: step 2

Reaction 2: Complex assembly
Exportin + Ran/GTP + RNA strand → Ran/GTP/Exportin/RNA strand
Location: nucleus
Where:
  Ran/GTP/Exportin/RNA strand = complex of gtp, Exportin, Ran, RNA strand
Next: step 3

Reaction 3: Transport
Ran/GTP/Exportin/RNA strand [nucleus] → Ran/GTP/Exportin/RNA strand [cytoplasm]
Catalyst: NPC
Where:
  NPC = complex of NUP214, NUP153, NUP358 (RANBP2), NUP210, NUP62
Next: step 4

Reaction 4: Complex assembly
Ran/GTP/Exportin/RNA strand [cytoplasm] → Ran/GDP + Exportin + RNA strand
Catalyst: RanGAP/RanBP1/RanBP2
Where:
  Ran/GDP = complex of guanosine diphosphate, Ran
  RanGAP/RanBP1/RanBP2 = complex of RanBP1, NUP358 (RANBP2), RanGAP (RANGAP1)
Next: step 5

Reaction 5: Complex assembly
Importin + Ran/GDP + Cargo → Ran/GDP/Cargo/Importin [cytoplasm]
Next: step 6

Reaction 6: Transport
Ran/GDP/Cargo/Importin [cytoplasm] → Ran/GDP/Cargo/Importin [nucleus]
Catalyst: NPC
Next: step 1

Genes (9): NUP153, NUP210, NUP214, NUP62, RAN, RANBP1, RANBP2, RANGAP1, RCC1